MNXR135115: N,N-dimethylglycine:electron-transfer flavoprotein oxidoreductase (demethylating)

Reaction: AH2 (MNXM1102421) + formaldehyde (MNXM1364673) + sarcosine (MNXM300) = A (MNXM35) + N,N-dimethylglycine (MNXM464) + H2O (WATER)
Not balanced or not checked.
EC numbers: 1.5.8.4 (dimethylglycine dehydrogenase)

The same reaction in each source database:
- ModelSEED rxn06017 (N,N-dimethylglycine:electron-transfer flavoprotein oxidoreductase (demethylating); N,N-Dimethylglycine:(acceptor) oxidoreductase (demethylating); R01565): H2O + Dimethylglycine + A = Formaldehyde + Sarcosine + AH2
